Chlorate (cpd01053) in ModelSEED biochemistry

formula ClO3, charge -1, mass 83.0; SMILES O=[Cl+]([O-])[O-]; InChIKey TYJXBNGPLHOYOB-UHFFFAOYSA-N

Synonyms: CHLORATE ION; Chloric acid; ClO3(-); [ClO3](-); chloric acid; trioxidochlorate(1-)

KEGG C01485; MetaCyc CHLORATE; ChEBI 49709

Consumed in:
- Chlorate + AH2 <=> H2O + Chlorite + A (rxn06415, EC 1.97.1.1)
- Chlorate + Donor-H2 <=> H2O + H+ + Chlorite + Acceptor (rxn17369, EC 1.97.1.1)
- 2 H+ + Chlorate + Donor-H2 <=> H2O + Chlorite + Sulfur-Acceptors (rxn49057)